Understanding Headaches Attributed to Cranial and/or Cervical Vascular Disorders: Insights and Challenges for Neurologists
Understanding Headaches Attributed to Cranial and/or Cervical Vascular Disorders: Insights and Challenges for Neurologists. Wei Wang, et al. Pain Ther. 2024 Oct 13;13(6). PMC11543962, F3

The mechanism of the trigeminovascular signaling pathway in headache and cerebrovascular disease

Possible Homo sapiens genes, matched automatically to the figure's text: PRDX1, PAG1, ADCYAP1, MZB1, CALCA, S100A12, NOS1, NOS2, NOS3, BDNF, BDNF-AS, IL1A, IL1B, TNC, TNNC1
